Polyamine salvage

Organism: Toxoplasma gondii ME49
Source: Library of Apicomplexan Metabolic Pathways (LAMP)

A metabolic capability that is present in Plasmodium falciparum and absent in Toxoplasma gondii is the synthesis of polyamines such as spermine and spermidine. This has been incorporated with methionine metabolism in MPMP (methionine and polyamine metabolism). Although polyamine biosynthesis from arginine is absent in the Coccidia, it has been demonstrated that T. gondii can synthesise putrescine from host spermine in backward reactions. It was also shown that arginine from the host can be metabolised to ornithine and carbamoyl phosphate [1]. Polyamine oxidase and spermidine N-acetyltransferase (SAT), spermine/spermidine N-acetyltransferase (SSAT) enzymes are present in T. gondii and Neospora caninum genomes. Other enzymes biochemically shown to be involved in arginine and spermine metabolism such as arginine deiminase and ornithine carbamoyltransferase are not yet identified in the genome. Here the pathway of polyamine salvage is reconstructed to show the back conversion of putrescine from spermine salvaged from host. The arginine metabolism biochemically detected is not included as the enzymes are missing in the genome.
Sources of metabolites
